Organism: Serratia proteamaculans (strain 568)

Sub-pathway: N-formimidoyl-L-glutamate from L-histidine
Step 3 of 3: Imidazolonepropionase, gene hutI (Spro_2077), UniProt A8GDJ0, EC 3.5.2.7
  4-imidazolone-5-propanoate + H2O = N-formimidoyl-L-glutamate [RHEA:23660]
  Cofactors: Zn(2+), Fe(3+)
  Location: Cytoplasm
  Function: Catalyzes the hydrolytic cleavage of the carbon-nitrogen bond in imidazolone-5-propanoate to yield N-formimidoyl-L-glutamate. It is the third step in the universal histidine degradation pathway.
  Evidence for the pathway: by sequence model

Pathway: L-histidine degradation into L-glutamate (amino-acid degradation) in Serratia proteamaculans (strain 568).
